Perilla frutescens terpene synthesis pathway; (B,C) P
Comprehensive Review of Perilla frutescens: Chemical Composition, Pharmacological Mechanisms, and Industrial Applications in Food and Health Products. Dandan Yi, et al. Foods. 2025 Apr;14(7). PMC11988686, F2

(A) Perilla frutescens terpene synthesis pathway; (B,C) P. frutescens chemotype. EMP, glycolytic pathway; TCA, tricarboxylic acid cycle; AACT, acetyl-CoA acetyltransferase; HMGS, hydroxymethylglutaryl-CoA; HMGCR, hydroxymethylglutaryl-CoA reductase synthase; MVK, mevalonate kinase; PMK, phosphomevalonate kinase; MVD, mevalonate diphosphate decarboxylase; DXS, 1-deoxy-D-xylulose-5-phosphate synthase; DXR, 1-deoxy-D-xylulose-5-phosphate reductoisomerase; CMS, 2-C-methyl-D-erythritol 4-phosphate cytidylyltransferase; CMK, 4-diphosphocytidyl-2-C-methyl-D-erythritol kinase; MCS, 2-C-methyl-D-erythritol 2,4-cyclodiphosphate synthase; HDS, 4-hydroxy-3-methylbut-2-enyl diphosphate synthase; HDR, 4-hydroxy-3-methylbut-2-enyl diphosphate reductase; IDI, isopentenyl pyrophosphate isomerase; IPP, isopentenyl pyrophosphate; DMAPP, dimethylallyl pyrophosphate; GPP, geranyl pyrophosphate; FPP, farnesyl pyrophosphate; GGPP, geranylgeranyl pyrophosphate

Text mining of the figure suggests these Homo sapiens genes: HMGCR, MVK, MVD, KLHL27, SF
